Organism: Hydrogenovibrio crunogenus (strain DSM 25203 / XCL-2) (Thiomicrospira crunogena)

Sub-pathway: protein N(6)-(lipoyl)lysine from octanoyl-[acyl-carrier-protein]
Step 1 of 2: Octanoyltransferase, gene lipB (Tcr_1638), UniProt Q31F43, EC 2.3.1.181
  octanoyl-[ACP] + L-lysyl-[protein] = N(6)-octanoyl-L-lysyl-[protein] + holo-[ACP] + H(+) [RHEA:17665]
  Location: Cytoplasm
  Function: Catalyzes the transfer of endogenously produced octanoic acid from octanoyl-acyl-carrier-protein onto the lipoyl domains of lipoate-dependent enzymes. Lipoyl-ACP can also act as a substrate although octanoyl-ACP is likely to be the physiological substrate.
  Evidence for the pathway: by sequence model
Step 2 of 2: Lipoyl synthase, gene lipA (Tcr_1639), UniProt Q31F42, EC 2.8.1.8
  [[Fe-S] cluster scaffold protein carrying a second [4Fe-4S](2+) cluster] + N(6)-octanoyl-L-lysyl-[protein] + 2 oxidized [2Fe-2S]-[ferredoxin] + 2 S-adenosyl-L-methionine + 4 H(+) = [[Fe-S] cluster scaffold protein] + N(6)-[(R)-dihydrolipoyl]-L-lysyl-[protein] + 4 Fe(3+) + 2 hydrogen sulfide + 2 5'-deoxyadenosine + 2 L-methionine + 2 reduced [2Fe-2S]-[ferredoxin] [RHEA:16585]
  Cofactors: [4Fe-4S] cluster
  Location: Cytoplasm
  Function: Catalyzes the radical-mediated insertion of two sulfur atoms into the C-6 and C-8 positions of the octanoyl moiety bound to the lipoyl domains of lipoate-dependent enzymes, thereby converting the octanoylated domains into lipoylated derivatives.
  Evidence for the pathway: by sequence model

Pathway: protein lipoylation via endogenous pathway (protein modification) in Hydrogenovibrio crunogenus (strain DSM 25203 / XCL-2) (Thiomicrospira crunogena).
